# kelch like ECH-associated protein 1
Class: protein
Family: Kelch-like proteins
Genes: human KEAP1; mouse Keap1; rat Keap1

Ligands:
1. Nrf2 peptide [PMID: 23647822] (inhibitor, binding; pIC50 7.5; human; PMID 23647822)
2. biKEAP1 (inhibitor, binding; pIC50 8.1; human; PMID 38157852)
3. CPUY192018 (binding; pIC50 7.8; human; PMID 26258437)
4. CPUY192018 (binding; pKd 7.4; human; PMID 27215610)
5. CPUY192018 (binding; pEC50 7.5; human; PMID 24512214)
6. CPUY192018 (binding; pKd 8.4; human; PMID 24512214)
7. RA839 (binding; pKd 5.2; human; PMID 26459563)
8. RA839 (binding; pIC50 6.8; human; PMID 26459563)
9. bardoxolone (binding; pIC50 7.0; human; PMID 24896564)
10. compound 10 [PMID: 31411465] (binding; pKd 7.7; human; PMID 31411465)
11. isoquinoline 17 [PMID: 30122040] (binding; pIC50 7.2; human; PMID 30122040)
12. isoquinoline 17 [PMID: 30122040] (binding; pKd 7.0; human; PMID 30122040)